Type: protein
Organism: Homo sapiens

Targets:
1. [this protein] up-regulates CDKN1B by phosphorylation at Ser10. PMID 10831586, PMID 12093740
2. [this protein] up-regulates PIMREG by phosphorylation at Ser131. PMID 23419774
3. [this protein] up-regulates SF1 by phosphorylation at Ser82, Ser80. PMID 23175611, PMID 16420481
4. [this protein] down-regulates MBP by phosphorylation at Ser299. PMID 10880969, PMID 16401070
5. [this protein] down-regulates STMN1 by phosphorylation at Ser38. PMID 19033656
6. [this protein] acts, with unknown effect, on PAM by phosphorylation at Ser946. PMID 10574929
7. [this protein] acts, with unknown effect, on SYN1 by phosphorylation at Ser438. PMID 10880969

Regulator: UHMK1
Identifier: Q8TAS1
Protein name: Serine/threonine-protein kinase Kist